Relations of Homo sapiens EVI5 in Comparative Toxicogenomics Database, through Pathway Commons
Pathway Commons computed the links between genes from records about chemicals. Many just mean that two genes share a chemical or a treatment in the cited papers.

EVI5 is affected by 17beta-hydroxy-17-methylestra-4,9,11-trien-3-one [PMID 16751804]; 2-palmitoylglycerol [PMID 37199045]; 4,4'-sulfonyldiphenol [PMID 31601247]; Arsenic [PMID 25304211]; CGP 52608 [PMID 28238834]; FR900359 [PMID 37730182]; N(alpha)-methyl-L-tryptophan [PMID 31054353]; Selenium [PMID 19244175]; Vitamin E [PMID 19244175]; aflatoxin B1 [PMID 27153756]; aristolochic acid A [PMID 33212167]; benzo[a]pyrene [PMID 15034205, 20064835, 20106945, 21632981, 27901495]; bisphenol A [PMID 31601247]; calcitriol [PMID 16002434]; cisplatin [PMID 27594783]; colforsin daropate hydrochloride [PMID 16751804]; copper(II) oxide [PMID 22077320]; copper(II) sulfate [PMID 19549813]; coumestrol [PMID 19167446]; geldanamycin [PMID 26705709]; hydrogen peroxide [PMID 21179406]; mercury dichloride [PMID 27188386]; methotrexate [PMID 24449571]; ozone [PMID 35430440]; paracetamol [PMID 22230336].
EVI5 is affected by perfluorooctane-1-sulfonic acid [PMID 27153767]; sodium arsenite [PMID 29301061]; thimerosal [PMID 27188386]; trichostatin A [PMID 24935251, 26272509, 28542535]; uranium atom [PMID 15672453]; urethane [PMID 28818685]; valproic acid [PMID 24935251]; vorinostat [PMID 27188386].
EVI5 is in a complex with RORA.